Category: Transcription and export complex 1 subunits
Organism: Homo sapiens
Source: HGNC, mainclass

Members (7):
CHTOP, DDX39A, DDX39B, FYTTD1, LUZP4, SARNP, ZC3H11A